Organism: Lactobacillus brevis ATCC 367
Source: RegPrecise 3
Regulator type: RNA regulatory element
Size: 6 genes in 4 operons
Method: comparative genomics reconstruction; positions are relative to the first gene's start codon

Regulated operons:
Operon pyrG
  Element: GCTCCTTGCTACTTG... at -125 (score 17.8)
  pyrG (LVIS_0487): CTP synthase (EC 6.3.4.2)
Operon pyrP
  Element: ATAGTCCTTTAATAT... at -128 (score 47.3)
  pyrP (LVIS_1729): Xanthine/uracil permease
Operon pyrF-pyrE
  Element: ATCAAACTTTAATTT... at -129 (score 46.3)
  pyrF (LVIS_2229): Orotidine 5'-phosphate decarboxylase (EC 4.1.1.23)
  pyrE (LVIS_2228): Orotate phosphoribosyltransferase (EC 2.4.2.10)
Operon ntd-codB
  Element: AGTCCTTTTAAATTA... at -146 (score 51.2)
  ntd (LVIS_0416): Purine trans deoxyribosylase (Nucleoside deoxyribosyltransferase-I) (EC 2.4.2.6)
  codB (LVIS_0417): Cytosine/purine/uracil/thiamine/allantoin permease family protein

Regulon: PyrR regulon
Biological process: Pyrimidine metabolism
Effector: PyrR
Regulator family: RF00515
Regulog: PyrR - Lactobacillaceae
